Reaction: 2 Fe(II)-[cytochrome b5] (MNXM1090125) + hexadecanoyl-CoA (MNXM1106160) + O2 (MNXM735438) = 2 Fe(III)-[cytochrome b5] (MNXM1090126) + (14Z)-hexadecenoyl-CoA (MNXM146460) + 2 H2O (WATER)
Not balanced or not checked.

The same reaction in each source database:
- Rhea: hexadecanoyl-CoA + 2 Fe(II)-[cytochrome b5] + O2 + 2 H(+) = (14Z)-hexadecenoyl-CoA + 2 Fe(III)-[cytochrome b5] + 2 H2O

Names: palmitoyl-CoA 14-(E/Z)-desaturase
EC numbers: 1.14.19.32 (palmitoyl-CoA 14-(E/Z)-desaturase)
Source identifiers: Rhea 46248
MetaNetX MNXR168833
